MNXR134936: 5-methyl-trans-hex-2-enoyl-ACP:NAD+ oxidoreductase (A-specific)

Reaction: NADH + 5-methyl-trans-hex-2-enoyl-ACP = 5-methyl-hexanoyl-ACP + NAD(+)
Not balanced or not checked.
Compounds:
- NADH (MNXM10; chebi:57945), C21H27N7O14P2, charge -2, SMILES NC(=O)C1=CN([C@@H]2O[C@H](COP(=O)([O-])OP(=O)([O-])OC[C@H]3O[C@@H](N4C=NC5=C4N=CN=C5N)[C@H](O)[C@@H]3O)[C@@H](O)[C@H]2O)C=CC1
- 5-methyl-trans-hex-2-enoyl-ACP (MNXM8176; seedM:cpd11523)
- 5-methyl-hexanoyl-ACP (MNXM8175; seedM:cpd11524)
- NAD(+) (MNXM8; chebi:57540), C21H26N7O14P2, charge -1, SMILES NC(=O)C1=CC=C[N+]([C@@H]2O[C@H](COP(=O)([O-])OP(=O)([O-])OC[C@H]3O[C@@H](N4C=NC5=C4N=CN=C5N)[C@H](O)[C@@H]3O)[C@@H](O)[C@H]2O)=C1
EC numbers: 1.3.1.0

The same reaction in each source database:
- ModelSEED rxn05439 (5-methyl-trans-hex-2-enoyl-ACP:NAD+ oxidoreductase (A-specific)): NADH + H+ + 5-methyl-trans-hex-2-enoyl-ACP = NAD + 5-methyl-hexanoyl-ACP
